Examples to illustrate how changes in the partitioning of respiratory electron flow between cyt oxidase and AOX can act to maintain signaling homeostasis
Alternative Oxidase: A Mitochondrial Respiratory Pathway to Maintain Metabolic and Signaling Homeostasis during Abiotic and Biotic Stress in Plants. Greg C. Vanlerberghe. Int J Mol Sci. 2013 Apr;14(4):6805-6847. PMC3645666, F4

Examples to illustrate how changes in the partitioning of respiratory electron flow between cyt oxidase and AOX can act to maintain signaling homeostasis. This could include homeostasis of (a) ROS level, (b) NO level and (c) the reduction state of different cellular redox couples. See the text (Section 4) for discussion of these examples. ASC, ascorbate; DHA, dehydroascorbate; GSH, glutathione; GSSG, glutathione disulfide.

Automatic matches of the figure's words to Homo sapiens gene names (unchecked): STS, PYCARD, SLC25A16, DECR1, ACOX1
